Pathway figure: HER2/HER3 activation in breast cancer cells
Paper: Transphosphorylation of kinase-dead HER3 and breast cancer progression: a new standpoint or an old concept revisited?. Javier A Menendez, et al. Breast Cancer Res. 2007;9(5):111-111. PMC2242662, F1

Caption: Mechanisms of HER2/HER3 activation in breast cancer cells. It is generally accepted that spontaneous homodimerization and activation of human epidermal growth factor receptor (HER)2 occurs in breast cancer cells with HER2 gene amplification. Another potential mechanism of HER2 phosphorylation is transactivation by ligand (autocrine/paracrine heregulin)-bound HER3. Although HER2 does not bind any of the HER ligands directly (including heregulin), its catalytic activity potently amplifies signalling by HER-containing heterodimers via increasing ligand binding affinity or receptor recycling and stability. On the other hand, although it is kinase defective, HER3 can be phosphorylated by HER2. Phosphorylated HER3 can couple to the phosphatidylinositol-3-OH kinase (PI [3]K)/Akt pathway directly, whereas HER2 cannot. Therefore, neither orphan (ligandless) HER2 nor tyrosine kinase (TK) dead HER3 can be activated by HER-related ligands on their own. However, the formation of ligand-independent and ligand-dependent HER2/HER3 heterodimers creates the most mitogenic and transforming receptor complex within the HER family of transmembrane receptor tyrosine kinases (RTKs). In HER2 over-expressing breast cancer cells, HER tyrosine kinase inhibitors (TKIs) inhibit basal phosphorylation of HER3 and its association with HER2 and with PI(3)K. Cyt, cytoplasm; ECM, extracellular milieu; Nu, nucleus.
